A KEGG ortholog group

Pathways:
  FoxO signaling pathway (map04068)
  AMPK signaling pathway (map04152)
  Longevity regulating pathway (map04211)
  Longevity regulating pathway - multiple species (map04213)
  Apelin signaling pathway (map04371)
  Tight junction (map04530)
  Circadian rhythm (map04710)
  Thermogenesis (map04714)
  Insulin signaling pathway (map04910)
  Adipocytokine signaling pathway (map04920)
  Oxytocin signaling pathway (map04921)
  Glucagon signaling pathway (map04922)
  Insulin resistance (map04931)
  Non-alcoholic fatty liver disease (map04932)
  Alcoholic liver disease (map04936)
  Hypertrophic cardiomyopathy (map05410)

Name of this ortholog: 5'-AMP-activated protein kinase, regulatory beta subunit
KEGG ortholog K07199
Symbol: PRKAB

Genes in model organisms:
  Homo sapiens (human): PRKAB1, PRKAB2
  Mus musculus (house mouse): Prkab2, Prkab1
  Drosophila melanogaster (fruit fly): alc
  Caenorhabditis elegans (nematode): aakb-1, aakb-2
  Arabidopsis thaliana (thale cress): AT4G16360, AKINBETA1
  Rattus norvegicus (rat): Prkab2, Prkab1
  Danio rerio (zebrafish): prkab2, prkab1b, prkab1a
  Schizosaccharomyces pombe (fission yeast): amk2

References:
  Dyck JR et al. Regulation of 5'-AMP-activated protein kinase activity by the noncatalytic beta and gamma subunits. J Biol Chem 271:17798-803 (1996) PMID:8663446
  Stapleton D et al. AMP-activated protein kinase isoenzyme family: subunit structure and chromosomal location. FEBS Lett 409:452-6 (1997) PMID:9224708
